Kinetic measurements of one enzymatic reaction
Sus scrofa domestica: With NAD(+) or NADP(+) as acceptor (EC 1.1.1). Source: L-fucose metabolism in mammals. Kinetic studies on pork liver 2-keto-3-deoxy-L-fuconate:NAD+ oxidoreductase (PMID 239939).
  forward direction; tissue liver; rate law Michaelis-Menten; pH 9, 37 °C; concentration(NAD+) 0.0025 M, Km(2-Dehydro-3-deoxy-L-fuconate) 0.00015 to 0.0002 M, concentration(2-Dehydro-3-deoxy-L-fuconate) 0 to 0.0013 M
  forward direction; tissue liver; rate law Michaelis-Menten; pH 9, 37 °C; concentration(2-Dehydro-3-deoxy-L-fuconate) 0.00022 M, concentration(NAD+) 0 to 0.009 M, Km(NAD+) 0.00022 to 0.00025 M
Xanthomonas campestris: With NAD(+) or NADP(+) as acceptor (EC 1.1.1), XCC4069 (Q8P3K2). Source: Evolution of Enzymatic Activities in the Enolase Superfamily: l-Fuconate Dehydratase from Xanthomonas campestris (PMID 17144652).
  forward direction; recombinant; pH 7.5, 25 °C; Km(2-Dehydro-3-deoxy-L-fuconate) 0.00039 ± 6e-05 M, concentration(NAD+) 0.0015 M, kcat/Km(2-Dehydro-3-deoxy-L-fuconate) 1.5e+04 M^-1 s^-1, kcat 6 ± 0.2 s^-1

Reaction: NAD+ + 2-Dehydro-3-deoxy-L-fuconate <-> NADH + H+ + 2,4-Didehydro-3-deoxy-L-fuconate (SABIO-RK)
MetaNetX Reaction: MNXR129510